Activation of the canonical mTORC1 signaling by GATOR2, which inactivates GATOR1 in response to abundant amino acids (Human)
Organism: Homo sapiens
Type: Gene Ontology causal activity model

Activities:
1. small GTPase binding, enabled by DEPDC5 [direct assay: PMID 35338845]
   input: RRAGA [PMID 35338845]; RRAGC [PMID 35338845]
   occurs in: lysosomal membrane [PMID 28199306]
   part of: negative regulation of TORC1 signaling (part of cellular response to amino acid starvation) [PMID 35338845]
   directly negatively regulates (-) step 2 (RRAGC GDP binding) [direct assay: PMID 35338845]

2. GDP binding, enabled by RRAGC [direct assay: PMID 31601708, PMID 31601764]
   occurs in: lysosomal membrane [PMID 31601708]
   part of: positive regulation of TORC1 signaling (part of cellular response to nutrient levels) [PMID 31601708]
   directly positively regulates (+) step 7 (RRAGA protein-membrane adaptor activity) [direct assay: PMID 31601708, PMID 31601764]; step 6 (RRAGC protein-membrane adaptor activity) [direct assay: PMID 31601708, PMID 31601764]

3. ubiquitin protein ligase activity, enabled by WDR24 [direct assay: PMID 36528027]
   input: NPRL2 [PMID 36528027]
   occurs in: lysosomal membrane [PMID 28199306]
   part of: protein K6-linked ubiquitination (part of positive regulation of TORC1 signaling (part of cellular response to nutrient levels)) [PMID 36528027]
   directly negatively regulates (-) step 4 (NPRL2 GTPase activator activity) [direct assay: PMID 36528027]

4. GTPase activator activity, enabled by NPRL2 [direct assay: PMID 30651352, PMID 35338845]
   input: RRAGA [PMID 30651352, PMID 35338845]
   occurs in: lysosomal membrane [PMID 28199306]
   part of: negative regulation of TORC1 signaling (part of cellular response to amino acid starvation) [PMID 30651352, PMID 35338845]
   directly negatively regulates (-) step 5 (RRAGA GTP binding) [direct assay: PMID 30651352, PMID 35338845]

5. GTP binding, enabled by RRAGA [direct assay: PMID 31601708, PMID 31601764]
   occurs in: lysosomal membrane [PMID 31601764]
   part of: positive regulation of TORC1 signaling (part of cellular response to nutrient levels) [PMID 31601708, PMID 31601764]
   directly positively regulates (+) step 7 (RRAGA protein-membrane adaptor activity) [direct assay: PMID 31601708, PMID 31601764]; step 6 (RRAGC protein-membrane adaptor activity) [direct assay: PMID 31601708, PMID 31601764]

6. protein-membrane adaptor activity, enabled by RRAGC [direct assay: PMID 31601708]
   input: TORC1 complex [PMID 31601708]
   occurs in: lysosomal membrane [PMID 31601708]
   part of: protein localization to lysosome (part of positive regulation of TORC1 signaling (part of cellular response to nutrient levels)) [PMID 31601708]
   directly positively regulates (+) step 8 (RHEB protein serine/threonine kinase activator activity) [direct assay: PMID 31601708]

7. protein-membrane adaptor activity, enabled by RRAGA [direct assay: PMID 31601708]
   input: TORC1 complex [PMID 31601708]
   occurs in: lysosomal membrane [PMID 31601708]
   part of: protein localization to lysosome (part of positive regulation of TORC1 signaling (part of cellular response to nutrient levels)) [PMID 31601708]
   directly positively regulates (+) step 8 (RHEB protein serine/threonine kinase activator activity) [direct assay: PMID 31601708]

8. protein serine/threonine kinase activator activity, enabled by RHEB [direct assay: PMID 15854902, PMID 29236692]
   input: MTOR [PMID 15854902, PMID 29236692]
   occurs in: lysosomal membrane [PMID 24529379]
   part of: positive regulation of TORC1 signaling (part of cellular response to nutrient levels) [PMID 29236692]
   directly positively regulates (+) step 13 (MTOR protein serine/threonine kinase activity) [direct assay: PMID 15854902, PMID 29236692]; step 9 (MTOR protein serine/threonine kinase activity) [direct assay: PMID 15854902, PMID 29236692]

9. protein serine/threonine kinase activity, enabled by MTOR [direct assay: PMID 12087098, PMID 29750193]
   input: RPS6KB2 [PMID 12087098, PMID 29750193]; RPS6KB1 [PMID 29750193]
   occurs in: lysosomal membrane [PMID 30956113]
   part of: TORC1 signaling (part of cellular response to nutrient levels) [PMID 12087098]
   directly positively regulates (+) step 11 (RPS6KB2 protein serine/threonine kinase activity) [direct assay: PMID 12087098, PMID 29750193]; step 10 (RPS6KB1 protein serine/threonine kinase activity) [direct assay: PMID 12087098, PMID 29750193]

10. protein serine/threonine kinase activity, enabled by RPS6KB1 [direct assay: PMID 1922062]
   input: RPS6 [PMID 1922062]
   part of: positive regulation of translational initiation [PMID 1922062]
   directly positively regulates (+) step 12 (RPS6 structural constituent of ribosome) [direct assay: PMID 1922062]

11. protein serine/threonine kinase activity, enabled by RPS6KB2 [direct assay: PMID 29750193]
   input: RPS6 [PMID 29750193]
   part of: positive regulation of translational initiation [PMID 29750193]
   directly positively regulates (+) step 12 (RPS6 structural constituent of ribosome) [direct assay: PMID 29750193]

12. structural constituent of ribosome, enabled by RPS6 [direct assay: PMID 34314702, PMID 8706699]
   occurs in: cytosolic ribosome [PMID 8706699]
   part of: cytoplasmic translation [PMID 34314702, PMID 8706699]

13. protein serine/threonine kinase activity, enabled by MTOR [direct assay: PMID 29750193]
   input: EIF4EBP1 [PMID 29750193]
   occurs in: lysosomal membrane [PMID 30956113]
   part of: positive regulation of translational initiation (part of TORC1 signaling (part of cellular response to nutrient levels)) [PMID 29750193]
   directly negatively regulates (-) step 14 (EIF4EBP1 translation repressor activity) [direct assay: PMID 29750193]

14. translation repressor activity, enabled by EIF4EBP1 [direct assay: PMID 22578813]
   input: EIF4E [PMID 22578813]
   part of: negative regulation of translational initiation [PMID 22578813]

Gene products: DEPDC5, EIF4E, EIF4EBP1, MTOR, NPRL2, RHEB, RPS6, RPS6KB1, RPS6KB2, RRAGA, RRAGC, WDR24